Receptor: Oprd1
Organism: Rattus norvegicus
Protein name: Delta-type opioid receptor

Ligands in cell-cell communication lists:
- Pdyn (Proenkephalin-B): listed by ConnectomeDB2025; inferred from the human pair; PMID 8624732
- Penk (Proenkephalin-A): listed by ConnectomeDB2025; inferred from the human pair; PMID 39009835
- Pomc (Pro-opiomelanocortin): listed by ConnectomeDB2025; PMID 23800967